Curated chemical-gene interactions, Comparative Toxicogenomics Database
Organism: Homo sapiens

The compound results in increased cleavage of protein:
- CASP9, PARP1 (PMID 16412023)

The compound results in decreased phosphorylation of protein:
- RPS6 (PMID 16412023)

Effects on cell and tissue processes:
- the compound results in decreased activation of protein kinase B activity, in Reed-Sternberg Cells, Cell Line, Tumor (PMID 16412023)
- the compound results in increased negative regulation of cell population proliferation, in Reed-Sternberg Cells, Cell Line, Tumor (PMID 16412023)

Compound: KP372-1 (MeSH C501199)
